Causal activity model. Organism: Caenorhabditis elegans.

1. cadmium ion binding, enabled by mtl-2 [PMID 20553489]

2. zinc ion binding, enabled by mtl-2 [PMID 20553489]

3. cadmium ion binding, enabled by mtl-1 [PMID 20553489]

4. zinc ion binding, enabled by mtl-1 [PMID 20553489]

Gene products: mtl-1, mtl-2

Model: enabled by mtl-2 Cele